Pathway: peptidoglycan biosynthesis
Organism: Heliobacterium modesticaldum (strain ATCC 51547 / Ice1)

Class: Cell wall biogenesis

Member: D-alanine--D-alanine ligase, gene ddl (Helmi_24820), UniProt B0TAZ6, EC 6.3.2.4
  2 D-alanine + ATP = D-alanyl-D-alanine + ADP + phosphate + H(+) [RHEA:11224]
  Cofactors: Mg(2+), Mn(2+)
  Location: Cytoplasm
  Function: Cell wall formation.
  Evidence for the pathway: by sequence model
Member: Phospho-N-acetylmuramoyl-pentapeptide-transferase, gene mraY (Helmi_19880), UniProt B0TGB7, EC 2.7.8.13
  UDP-N-acetyl-alpha-D-muramoyl-L-alanyl-gamma-D-glutamyl-meso-2,6-diaminopimeloyl-D-alanyl-D-alanine + di-trans,octa-cis-undecaprenyl phosphate = di-trans,octa-cis-undecaprenyl diphospho-N-acetyl-alpha-D-muramoyl-L-alanyl-D-glutamyl-meso-2,6-diaminopimeloyl-D-alanyl-D-alanine + UMP [RHEA:28386]
  Cofactors: Mg(2+)
  Location: Cell membrane; Multi-pass membrane protein
  Function: Catalyzes the initial step of the lipid cycle reactions in the biosynthesis of the cell wall peptidoglycan: transfers peptidoglycan precursor phospho-MurNAc-pentapeptide from UDP-MurNAc-pentapeptide onto the lipid carrier undecaprenyl phosphate, yielding undecaprenyl-pyrophosphoryl-MurNAc-pentapeptide, known as lipid I.
  Evidence for the pathway: by sequence model
Member: UDP-N-acetylenolpyruvoylglucosamine reductase, gene murB (Helmi_19930), UniProt B0TGC2, EC 1.3.1.98
  UDP-N-acetyl-alpha-D-muramate + NADP(+) = UDP-N-acetyl-3-O-(1-carboxyvinyl)-alpha-D-glucosamine + NADPH + H(+) [RHEA:12248]
  Cofactors: FAD
  Location: Cytoplasm
  Function: Cell wall formation.
  Evidence for the pathway: by sequence model
